Organism: Homo sapiens
Source: UniProt tissue, tissue

Members (28):
ADGRB2, AMBP, APP, BCAN, C0HM83, CCK, CD99L2, CHGA, CHGB, CLU, CSPG5, CST3, DCN, FGGY, GC, HSPB1, HSPG2, IDE, KL, MXRA5, NAXE, NCAN, NPW, PTPRR, SERPINI1, SPP1, TTR, VCAN

Category: Cerebrospinal fluid